Reaction: 4-hydroxy-atorvastatin-lactone / para-hydroxy-atorvastatin lactone [side 1] = 4-hydroxy-atorvastatin-lactone / para-hydroxy-atorvastatin lactone [side 2]
Mass and charge balanced. Transport between compartments.
Compounds:
- 4-hydroxy-atorvastatin-lactone / para-hydroxy-atorvastatin lactone (MNXM744449; biggM:4hatvlac), C33H33FN2O5, charge 0, SMILES CC(C)C1=C(C(=O)NC2=CC=C(O)C=C2)C(C2=CC=CC=C2)=C(C2=CC=C(F)C=C2)N1CCC1CC(O)CC(=O)O1

The same reaction in each source database:
- BiGG: 4-hydroxy-atorvastatin-lactone / para-hydroxy-atorvastatin lactone [cytosol] = 4-hydroxy-atorvastatin-lactone / para-hydroxy-atorvastatin lactone [endoplasmic reticulum]
- BiGG: 4-hydroxy-atorvastatin-lactone / para-hydroxy-atorvastatin lactone [extracellular] = 4-hydroxy-atorvastatin-lactone / para-hydroxy-atorvastatin lactone [cytosol]
- BiGG: 4-hydroxy-atorvastatin-lactone / para-hydroxy-atorvastatin lactone [model boundary] = 4-hydroxy-atorvastatin-lactone / para-hydroxy-atorvastatin lactone [extracellular]
- VMH: 4-hydroxy-atorvastatin-lactone / para-hydroxy-atorvastatin lactone [endoplasmic reticulum] => 4-hydroxy-atorvastatin-lactone / para-hydroxy-atorvastatin lactone [cytosol]
- VMH: 4-hydroxy-atorvastatin-lactone / para-hydroxy-atorvastatin lactone [cytosol] => 4-hydroxy-atorvastatin-lactone / para-hydroxy-atorvastatin lactone [extracellular]

Names: Efflux of 4-hydroxy-atorvastatin-lactone into portal blood; Exchange reaction for 4-hydroxy-atorvastatin-lactone in portal blood

Source identifiers: BiGG 4HATVLACitr, BiGG 4HATVLACtep, BiGG EX_4hatvlac_e, VMH 4HATVLACitr, VMH 4HATVLACtep
MetaNetX MNXR156382
